Network pharmacology analyses and corresponding validation of the mechanistic effects of Yangyin Tongnao Granules in ischemic stroke
Network pharmacology analyses and corresponding validation of the mechanistic effects of Yangyin Tongnao Granules in ischemic stroke. Jiaying Yu, et al. Sci Rep. 2025;15(NA). PMC12316888, F5

The enrichment results included in the HIF-1 signaling pathway map

Automatic matches of the figure's words to Homo sapiens gene names (unchecked): MTOR, EIF4E, VHL, RBX1, CUL2, EPO, TF, TFRC, PFKL, GAPDH, ALDOA
